campest-5-en-3-one (cpd24460) in ModelSEED biochemistry

formula C28H46O, charge 0, mass 398.0; SMILES CC(C)[C@H](C)CC[C@@H](C)C1CCC2C3CC=C4CC(=O)CC[C@]4(C)C3CC[C@@]21C; InChIKey ATIPVUGMJZAJPC-PHOXBLGLSA-N

MetaCyc CPD-3941

Formed in:
- NAD + Campesterol <=> NADH + H+ + campest-5-en-3-one (rxn28279, EC 1.1.1.145)
Consumed in:
- campest-5-en-3-one <=> Campest-4-en-3-one (rxn28280, EC 5.3.3.1)